A drug

Properties
  Formula: C16H17N3O5S
  Exact mass: 363.0889
  Mol weight: 363.39

Efficacy
  Antibacterial, Cell wall biosynthesis inhibitor

Targets
  penicillin binding protein

Pathways of the targets
  Peptidoglycan biosynthesis (ko00550)

Class
  Antibacterial
  DG01710  beta-Lactam antibiotic
  DG01714  Cephalosporin skeleton group
  DG01488  Cephem
  DG01774  First-generation cephalosporin

Name of this drug: Cefadroxil (JAN)
KEGG drug D00257
Also called: Sumacef (TN)

Classification
  Anatomical Therapeutic Chemical (ATC) classification > J ANTIINFECTIVES FOR SYSTEMIC USE > J01 ANTIBACTERIALS FOR SYSTEMIC USE > J01D OTHER BETA-LACTAM ANTIBACTERIALS > J01DB First-generation cephalosporins > J01DB05 Cefadroxil
  Drug groups > Antibacterial > DG01710  beta-Lactam antibiotic > DG01714  Cephalosporin skeleton group > DG01488  Cephem > DG00551  Cefadroxil
  Drug groups > Antibacterial > DG01774  First-generation cephalosporin > DG00551  Cefadroxil
  Antimicrobials > Antibacterials > Cell wall biosynthesis inhibitor, beta-lactam > First-generation cephalosporin

Comment
  Same as: C06878
  ATC code: J01DB05
  Chemical structure group: DG00551
  Product (DG00551): D02353<US>

Cross-references
  CAS: 50370-12-2
  PubChem: 7847323
  ChEBI: 3479
  PDB-CCD: A1APP[PDBj]
  LigandBox: D00257
  J-GLOBAL: J3.187I
